EC 3.2.1.62: glycosylceramidase (BRENDA) (part 3 of 3)
Reaction: a glycosyl-N-acylsphingosine + H2O = a ceramide + a sugar

Protein in Oryctolagus cuniculus: rabbit [Wacker 1992, Mantei 1988]
Natural substrates and products in Oryctolagus cuniculus: 4-O-beta-D-galactopyranosyl-D-glucopyranoside + H2O -> D-galactose + beta-D-glucose (hydrolysis located on a specific active site for lactose hydrolysis) [Wacker 1992]; 4-O-beta-D-galactopyranosyl-D-glucopyranoside + H2O -> D-galactose + beta-D-glucose (two enzymatic activities, one for lactose- and one for phlorizin-and lactose-hydrolysis) [Wacker 1992, Mantei 1988]; phlorizin + H2O -> phloretin + beta-D-glucose (hydrolysis located on a specific active site for phlorizin hydrolysis) [Wacker 1992]
Substrates and products in Oryctolagus cuniculus: 4-O-beta-D-galactopyranosyl-D-glucopyranoside + H2O -> D-galactose + beta-D-glucose (two enzymatic activites, one for lactose- and one for phlorizin-and lactose-hydrolysis) [Wacker 1992, Mantei 1988]
Inhibitors (-) in Oryctolagus cuniculus: conduritol-B-epoxide (90% inactivation of lactase hydrolysis, 55% inactivation of phlorizin hydrolysis, inactivation by covalent binding to Glu1747 and Glu 1271) [Wacker 1992]; deoxygalactonojirimycin (competitive inhibition, Ki: 0.076 mM) [Wacker 1992]; deoxynojirimycin (competitive inhibition, Ki: 0.142 mM) [Wacker 1992]
Ki in Oryctolagus cuniculus: 0.076 mM for deoxygalactonojirimycin (competitive inhibition) [Wacker 1992]; 0.142 mM for deoxynojirimycin (competitive inhibition) [Wacker 1992]
Specific activity in Oryctolagus cuniculus: 4.8 µmol/min/mg [Wacker 1992]
Localisation in Oryctolagus cuniculus: brush border [Wacker 1992]; brush border (anchored via the C-terminal hydrophobic stretch in C(in)-N(out) orientation) [Mantei 1988]
Source tissue in Oryctolagus cuniculus: intestine (small intestine) [Wacker 1992]; intestine [Mantei 1988]
Subunits in Oryctolagus cuniculus: monomer (1 * 135000, SDS-PAGE) [Wacker 1992]; monomer [Mantei 1988]
Molecular weight in Oryctolagus cuniculus: 135000 Da (SDS-PAGE) [Wacker 1992]
Purification in Oryctolagus cuniculus: to homogeneity, chromatography techniques [Wacker 1992]; antibody affinity chromatography [Mantei 1988]

Protein in Rhodococcus sp. M777: O33853 [Ben Bdira 2016]
Natural substrates and products in Rhodococcus sp. M777: GM3 ganglioside + H2O -> ? [Ben Bdira 2016]
Substrates and products in Rhodococcus sp. M777: 4-methylumbelliferyl beta-D-lactopyranoside + H2O -> 4-methylumbelliferol + beta-D-lactopyranose [Ben Bdira 2016]
Inhibitors (-) in Rhodococcus sp. M777: nonyl-deoxynojirimycin [Ben Bdira 2016]
Subunits in Rhodococcus sp. M777: monomer or dimer (x * 34000 + x * 25000, SDS-PAGE) [Ben Bdira 2016]
pH optimum in Rhodococcus sp. M777: 5.5 (in 150 mM McIlvaine's buffer) [Ben Bdira 2016]
Temperature optimum in Rhodococcus sp. M777: 37 °C [Ben Bdira 2016]
Thermal stability in Rhodococcus sp. M777: 25 °C (after 1 h at 25°C in 150mM McIlvaine's buffer (pH 5.5), the enzyme remains stable with no changes in its secondary structure and its active state) [Ben Bdira 2016]; 42 °C (melting temperature) [Ben Bdira 2016]
Crystal structure in Rhodococcus sp. M777: hanging drop vapor diffusion method, using 1% (v/v) Triton X-100, 10% (v/v) glycerol, and 25% (w/v) PEG [Ben Bdira 2016]
Cloning in Rhodococcus sp. M777: expressed in Escherichia coli BL21(DE3) pLysS cells [Ben Bdira 2016]
Purification in Rhodococcus sp. M777: nickel affinity column chromatography [Ben Bdira 2016]
Names used in Rhodococcus sp. M777: EGCII [Ben Bdira 2016]; endoglycoceramidase II [Ben Bdira 2016]

Protein in Rhodococcus sp.: studied in [Caines 2007]
Substrates and products in Rhodococcus sp.: D-erythro-dihydrosphingosine + a sugar -> ? [Caines 2007]; D-erythro-sphingosine + a sugar -> ? [Caines 2007]
KM in Rhodococcus sp.: 0.04 mM for D-erythro-sphingosine [Caines 2007]; 0.3 mM for D-erythro-dihydrosphingosine [Caines 2007]
Variants in Rhodococcus sp.: E233A (site directed mutagenesis) [Caines 2007]; E351S (site directed mutagenesis) [Caines 2007]
Crystal structure in Rhodococcus sp.: by vapor diffusion in the presence of detergents like Triton X-100, octyl beta-D-glucopyranoside, decyl beta-D-maltopyranoside, and dodecyl beta-D-maltopyranoside, form, in complex with the ganglioside GM3 [Caines 2007]
Cloning in Rhodococcus sp.: expression of the gene lacking the 30-residue N-terminal secretion signal sequence in Escherichia coli, selenomethionine-derivatized enzyme [Caines 2007]
Purification in Rhodococcus sp.: of the recombinant protein by by Ni(II) affinity chromatography [Caines 2007]
Names used in Rhodococcus sp.: EGC [Caines 2007]; endo-glycoceramidase II (membrane-associated family 5 glycosidase) [Caines 2007]; glycosylceramidase [Caines 2007]

Protein in Cricetinae: studied in [Malathi 1969]
Natural substrates and products in Cricetinae: phlorizin + H2O -> phloretin + beta-D-glucose [Malathi 1969]
Inhibitors (-) in Cricetinae: D-galactono-1,4-lactone (competitive inhibition of lactase activity, not phlorizin activity, Ki: 2 mM) [Malathi 1969]; D-glucono-1,5-lactone (competitive inhibition of phlorizin hydrolysis, Ki: 0.18 mM, competitive inhibition of lactase activity, Ki: 0.275 mM) [Malathi 1969]
KM in Cricetinae: 0.1 mM for phlorizin [Malathi 1969]
Localisation in Cricetinae: brush border [Malathi 1969]; microvillus [Malathi 1969]
Source tissue in Cricetinae: intestine (small intestine) [Malathi 1969]
pH optimum in Cricetinae: 5.5 [Malathi 1969]

Protein in Danio rerio: studied in [Hayashi 2007]
Substrates and products in Danio rerio: C6-4-nitrobenzo-2-oxa-1,3-diazole-glucosylceramide + H2O -> C6-4-nitrobenzo-2-oxa-1,3-diazole-ceramide + D-glucose (C6-NBD-glucosylceramide) [Hayashi 2007]; glycosyl-N-acylsphingosine + H2O -> N-acylsphingosine + a sugar [Hayashi 2007]
Localisation in Danio rerio: cytosol [Hayashi 2007]
Source tissue in Danio rerio: embryo [Hayashi 2007]
Names used in Danio rerio: Gcase [Hayashi 2007]; glycosyl-N-acylsphingosine glycohydrolase [Hayashi 2007]; glycosylceramidase [Hayashi 2007]; Klotho-related protein (KlrP, novel cytosolic neutral glycosylceramidase) [Hayashi 2007]

Protein in Tetraodontidae: puffer fish, no activity in Mycetozoa, slime mold [Hayashi 2007]
Substrates and products in Tetraodontidae: C6-4-nitrobenzo-2-oxa-1,3-diazole-glucosylceramide + H2O -> C6-4-nitrobenzo-2-oxa-1,3-diazole-ceramide + D-glucose (C6-NBD-glucosylceramide) [Hayashi 2007]; glycosyl-N-acylsphingosine + H2O -> N-acylsphingosine + a sugar [Hayashi 2007]
Source tissue in Tetraodontidae: liver [Hayashi 2007]
Names used in Tetraodontidae: Gcase [Hayashi 2007]; glycosyl-N-acylsphingosine glycohydrolase [Hayashi 2007]; glycosylceramidase [Hayashi 2007]; Klotho-related protein (KlrP, novel cytosolic neutral glycosylceramidase) [Hayashi 2007]

Protein in Saccharomyces cerevisiae BY4741: studied in [Watanabe 2015]
Substrates and products in Saccharomyces cerevisiae BY4741: 4-nitrophenyl beta-D-fucoside + H2O -> 4-nitrophenol + beta-D-fucose (very low activity) [Watanabe 2015]; 4-nitrophenyl beta-D-galactoside + H2O -> 4-nitrophenol + beta-D-galactose (very low activity) [Watanabe 2015]; 4-nitrophenyl beta-D-glucoside + H2O -> 4-nitrophenol + beta-D-glucose [Watanabe 2015]; glucosylceramide + H2O -> beta-D-glucose + ceramide [Watanabe 2015]; no activity with C6-7-nitro-2,1,3-benzoxadiazole-sphingomyelin, 4-nitrophenyl alpha-D-fucoside, 4-nitrophenyl alpha-D-GalNAc, 4-nitrophenyl beta-D-GalNAc, 4-nitrophenyl alpha-D-GlcNAc, 4-nitrophenyl alpha-D-mannoside, 4-nitrophenyl beta-D-mannoside, alpha-D-xylose, 4-nitrophenyl alpha-D-arabinopyranoside, 4-nitrophenyl beta-D-arabinofuranoside, 4-nitrophenyl alpha-D-rhamnoside, 4-nitrophenyl alpha-D-sialoside, and 4-nitrophenyl beta-D-GlcUA [Watanabe 2015]

Protein in Cryptococcus neoformans H99: EGC1 (H1AE12) [Ishibashi 2012]
Natural substrates and products in Cryptococcus neoformans H99: oligoglycosylglucosyl-(1->1)-ceramide + H2O -> ceramide + oligoglycosylglucose [Ishibashi 2012]
Substrates and products in Cryptococcus neoformans H99: C6-7-nitro-2,1,3-benzoxadiazole-glucosylceramide + H2O -> ? (highest activity) [Ishibashi 2012]; glucosylceramide + H2O -> ? (low activity) [Ishibashi 2012]

References:
[Wacker 1992] Wacker, H.; Keller, P.; Falchetto, R.; Legler, G.; Semenza, G. Location of the two catalytic sites in intestinal lactase-phlorizin hydrolase (1992), J. Biol. Chem., 267, 18744-18752.
[Mantei 1988] Mantei, N.; Villa, M.; Enzler, T.; Wacker, H.; Boll, W.; James, P.; Hunziker, W.; Semenza, G. Complete primary structure of human and rabbit lactase-phlorizin hydrolase: implications for biosynthesis, membrane anchoring and evolution of the enzyme (1988), EMBO J., 7, 2705-2713.
[Malathi 1969] Malathi, P.; Crane, R.K. Phlorizin hydrolase: A beta-glucosidase of hamster intestinal brush border membrane (1969), Biochim. Biophys. Acta, 173, 245-256.
[Caines 2007] Caines, M.E.; Vaughan, M.D.; Tarling, C.A.; Hancock, S.M.; Warren, R.A.; Withers, S.G.; Strynadka, N.C. Structural and mechanistic analyses of endo-glycoceramidase II, a membrane-associated family 5 glycosidase in the Apo and GM3 ganglioside-bound forms (2007), J. Biol. Chem., 282, 14300-14308.
[Hayashi 2007] Hayashi, Y.; Okino, N.; Kakuta, Y.; Shikanai, T.; Tani, M.; Narimatsu, H.; Ito, M. Klotho-related protein is a novel cytosolic neutral beta-glycosylceramidase (2007), J. Biol. Chem., 282, 30889-30900.
[Ishibashi 2012] Ishibashi, Y.; Ikeda, K.; Sakaguchi, K.; Okino, N.; Taguchi, R.; Ito, M. Quality control of fungus-specific glucosylceramide in Cryptococcus neoformans by endoglycoceramidase-related protein 1 (EGCrP1) (2012), J. Biol. Chem., 287, 368-381.
[Ben Bdira 2016] Ben Bdira, F.; Jiang, J.; Kallemeijn, W.; de Haan, A.; Florea, B.I.; Bleijlevens, B.; Boot, R.; Overkleeft, H.S.; Aerts, J.M.; Ubbink, M. Hydrophobic interactions contribute to conformational stabilization of endoglycoceramidase II by mechanism-based probes (2016), Biochemistry, 55, 4823-4835 .
[Watanabe 2015] Watanabe, T.; Tani, M.; Ishibashi, Y.; Endo, I.; Okino, N.; Ito, M. Ergosteryl-beta-glucosidase (Egh1) involved in sterylglucoside catabolism and vacuole formation in Saccharomyces cerevisiae (2015), Glycobiology, 25, 1079-1089 .